lithocholic acid acetate
Mus musculus, Comparative Toxicogenomics Database, MeSH C502354

Lithocholic acid acetate results in increased expression of mRNA:
- Cyp24a1, Cyp3a11 (PMID 15489543)

Interactions in context:
- lithocholic acid acetate binds to and results in increased activity of VDR protein (PMID 21291553)
- lithocholic acid acetate binds to and results in increased activity of VDR protein mutant form (PMID 21291553)
